Protein O-GlcNAcylation in Metabolic Modulation of Skeletal Muscle: A Bright but Long Way to Go
Protein O-GlcNAcylation in Metabolic Modulation of Skeletal Muscle: A Bright but Long Way to Go. Yang Liu, et al. Metabolites. 2022 Oct;12(10):888. PMC9610910, F2

O-GlcNAcylation is linked by the HBP to nutrient availability and thus its regulation of the complex metabolic network. Two percent to 3% of intracellular glucose enters the HBP and undergoes a series of chemical reactions to produce the end product UDP-GlcNAc. The UDP-GlcNAc in the nucleus, cytoplasm and membrane is utilized for O-GlcNAcylation. UDP-GlcNAc makes the dynamic O-GlcNAcylation extremely sensitive to changes in cellular nutrients used as a sensor of the functional state of multiple pathways such as glycolysis, TCA cycle, pentose phosphate pathway (PPP), glycogen synthesis and catabolism, etc. Meanwhile, the interconversion of intermediates between the HBP, polyol pathway, fructose, PPP, glycogen, glycolysis and TCA cycle greatly enhanced the nutritional sensitivity of O-GlcNAcylation. A portion of UDP-GlcNAc is transported to the endoplasmic reticulum and the Golgi apparatus while being used for other O-glycosylation and N-glycosylation. Other fractions of UDP-GlcNAc are used for the biosynthesis of proteoglycans, hyaluronic acid, glycolipids, glycolphosphatidylinositol anchoring, etc.

Candidate Homo sapiens genes, from OCR of the figure and alias matching: GNAL, F2, PGD, CA1, TKT
Candidate Mus musculus genes, from OCR of the figure and alias matching: Gnal, gp, Gy, Pgd, Tkt, Ad
